Curated chemical-gene interactions, Comparative Toxicogenomics Database
Organism: organism not stated

The compound analog results in decreased activity of protein:
- GSK3B (PMID 17764934)

Compound: Imidazoles (MeSH D007093)
